Reaction: UDP (MNXM1102128) + 2''-O-(beta-D-glucosyl)isovitexin (MNXM61368) = UDP-alpha-D-glucose (MNXM1364019) + isovitexin (MNXM732874)
Mass and charge balanced.
Compounds:
- UDP (MNXM1102128; chebi:58223), C9H11N2O12P2, charge -3, SMILES O=C1C=CN([C@@H]2O[C@H](COP(=O)([O-])OP(=O)([O-])[O-])[C@@H](O)[C@H]2O)C(=O)N1
- 2''-O-(beta-D-glucosyl)isovitexin (MNXM61368; chebi:75432), C27H30O15, charge 0, SMILES O=C1C=C(C2=CC=C(O)C=C2)OC2=CC(O)=C([C@@H]3O[C@H](CO)[C@@H](O)[C@H](O)[C@H]3O[C@@H]3O[C@H](CO)[C@@H](O)[C@H](O)[C@H]3O)C(O)=C12
- UDP-alpha-D-glucose (MNXM1364019; chebi:58885), C15H22N2O17P2, charge -2, SMILES O=C1C=CN([C@@H]2O[C@H](COP(=O)([O-])OP(=O)([O-])O[C@H]3O[C@H](CO)[C@@H](O)[C@H](O)[C@H]3O)[C@@H](O)[C@H]2O)C(=O)N1
- isovitexin (MNXM732874; chebi:58447), C21H19O10, charge -1, SMILES O=C1C=C(C2=CC=C(O)C=C2)OC2=C1C(O)=C([C@@H]1O[C@H](CO)[C@@H](O)[C@H](O)[C@H]1O)C([O-])=C2

The same reaction in each source database:
- KEGG: UDP-glucose + Isovitexin <=> Isovitexin 2''-O-beta-D-glucoside + UDP
- MetaCyc: UDP-alpha-D-glucose + isovitexin => isovitexin 2''-O-beta-D-glucoside + UDP + H+
- Rhea: isovitexin + UDP-alpha-D-glucose = isovitexin 2''-O-beta-D-glucoside + UDP + H(+)
- ModelSEED: UDP-glucose + Isovitexin = UDP + Isovitexin 2''-O-beta-D-glucoside
- ModelSEED: Isovitexin + UDP-GLUCOSE = UDP + Isovitexin 2''-O-beta-D-glucoside

Names: UDPglucose:isovitexin 2''-O-beta-D-glucosyltransferase; R03686; UDP-glucose:isovitexin 2''-O-beta-D-glucosyltransferase; isovitexin beta-glucosyltransferase; uridine diphosphoglucose-isovitexin 2''-glucosyltransferase; UDP-glucose:isovitexin  2''-O-beta-D-glucosyltransferase; ISOVITEXIN-BETA-GLUCOSYLTRANSFERASE-RXN.c
EC numbers: 2.4.1.106 (isovitexin beta-glucosyltransferase)
Source identifiers: KEGG R03686, MetaCyc ISOVITEXIN-BETA-GLUCOSYLTRANSFERASE-RXN, Rhea 19529, ModelSEED rxn02616, ModelSEED rxn19953
MetaNetX MNXR152068
